EC 2.8.2.n2: thyroxine sulfotransferase

Reaction catalysed:
- thyroxine + 3'-phosphoadenylyl sulfate = thyroxine sulfate + adenosine 3',5'-bisphosphate + H(+)
Other names: sulfotransferase 6B1
Comments:
- Found in mammals.
- The enzyme is involved in the metabolism of the hormone thyroxine.
Class: Transferases (EC 2.-.-.-) > Transferring sulfur-containing groups (EC 2.8.-.-) > Sulfotransferases (EC 2.8.2.-)
Rhea reactions: thyroxine + 3'-phosphoadenylyl sulfate = thyroxine sulfate + adenosine 3',5'-bisphosphate + H(+) (RHEA:26422)

Swiss-Prot proteins (5 in 5 organisms):
- Danio rerio (Zebrafish) (Brachydanio rerio): sult6b1 (F1QYJ6)
- Gorilla gorilla gorilla (Western lowland gorilla): SULT6B1 (Q6WG17)
- Homo sapiens (Human): SULT6B1 (Q6IMI4)
- Mus musculus (Mouse): Sult6b1 (P0CC03)
- Pan troglodytes (Chimpanzee): SULT6B1 (Q6WG18)
